Organism: Aliivibrio fischeri (strain MJ11) (Vibrio fischeri)

Sub-pathway: N-formimidoyl-L-glutamate from L-histidine
Step 1 of 3: Histidine ammonia-lyase, gene hutH (VFMJ11_A0500), UniProt B5ETN1, EC 4.3.1.3
  L-histidine = trans-urocanate + NH4(+) [RHEA:21232]
  Location: Cytoplasm
  Evidence for the pathway: by sequence model
Step 3 of 3: Imidazolonepropionase, gene hutI (VFMJ11_A0503), UniProt B5ETN4, EC 3.5.2.7
  4-imidazolone-5-propanoate + H2O = N-formimidoyl-L-glutamate [RHEA:23660]
  Cofactors: Zn(2+), Fe(3+)
  Location: Cytoplasm
  Evidence for the pathway: by sequence model

Pathway: L-histidine degradation into L-glutamate (amino-acid degradation) in Aliivibrio fischeri (strain MJ11) (Vibrio fischeri).
